Organism: Mus musculus

Receptors in cell-cell communication lists:
- Bmp15 (Bone morphogenetic protein 15): listed by OmniPath ligrecextra; inhibition
- Bmp2 (Bone morphogenetic protein 2): listed by OmniPath ligrecextra; inhibition; PMID 19804412, 10657699, 36642181, 15064755, 12700180
- Bmp4 (Bone morphogenetic protein 4): listed by OmniPath ligrecextra; inhibition; PMID 11706034, 10657699, 12700180
- Bmp5 (Bone morphogenetic protein 5): listed by OmniPath ligrecextra; inhibition; PMID 11580864
- Bmp6 (Bone morphogenetic protein 6): listed by OmniPath ligrecextra; inhibition
- Bmp7 (Bone morphogenetic protein 7): listed by OmniPath ligrecextra; inhibition; PMID 12478285, 17145710, 8570652
- Bmp8a (Bone morphogenetic protein 8A): listed by OmniPath ligrecextra; inhibition
- Gdf5 (Growth/differentiation factor 5): listed by OmniPath ligrecextra; inhibition; PMID 21976273, 19956691
- Gdf6 (Growth/differentiation factor 6): listed by OmniPath ligrecextra; inhibition
- Gdf7 (Growth/differentiation factor 7): listed by OmniPath ligrecextra; inhibition

Ligand: Nog
Protein name: Noggin